# UDP-glucose:alpha-D-galactose-1-phosphate uridylyltransferase
KEGG reaction R00955

Equation:
UDP-glucose + alpha-D-Galactose 1-phosphate <=> D-Glucose 1-phosphate + UDP-alpha-D-galactose

Compounds:
* UDP-glucose (C00029, C15H24N2O17P2)
* UDP-alpha-D-galactose (C00052, C15H24N2O17P2)
* D-Glucose 1-phosphate (C00103, C6H13O9P)
* alpha-D-Galactose 1-phosphate (C00446, C6H13O9P)

Substrate-product pairs:
* UDP-glucose / D-Glucose 1-phosphate (RC00002)
* UDP-alpha-D-galactose / alpha-D-Galactose 1-phosphate (RC00002)

Pathways:
* Galactose metabolism (map00052)
* Amino sugar and nucleotide sugar metabolism (map00520)
* Metabolic pathways (map01100)
* Biosynthesis of nucleotide sugars (map01250)

Modules:
* UDP-Gal biosynthesis, Gal => UDP-Gal (M00554)
* Galactose degradation, Leloir pathway, galactose => alpha-D-glucose-1P (M00632)

Enzymes:
* UDP-glucose---hexose-1-phosphate uridylyltransferase (EC 2.7.7.12)

Orthologs:
* UDPglucose--hexose-1-phosphate uridylyltransferase (galT, GALT, K00965): human GALT; budding yeast GAL7; Arabidopsis AT5G18200; E. coli galT

Cross-references:
* RHEA: 13992
